Regulon: YisR regulon
Species: Bacillus amyloliquefaciens FZB42
Database: RegPrecise 3
Biological process: Metabolite transport
Regulator family: AraC
Regulator locus tag: RBAM_010980
Regulog: YisR - Bacillales
Regulator type: Transcription factor
Regulation mode: activator
Size: 1 genes in 1 operons
Method: comparative genomics reconstruction; positions are relative to the first gene's start codon

Regulated operons:
Operon yisQ
  Site: TTAAGTCGGATTTTTGCAAG at -105 (score 7)
  yisQ (RBAM_010970): Na+-driven multidrug efflux pump, MATE family
